Plastoquinol (cpd16486) in ModelSEED biochemistry

formula C13H18O2, charge 0, mass 315.0

KEGG C16693

Formed in:
- 2 H2O + 4 hn + 2 Plastoquinone <=> O2 + 2 Plastoquinol (rxn16345, EC 1.10.3.9)
- 15-cis-Phytoene + 2 Plastoquinone <=> 2 Plastoquinol + 9,15,9'-tricis-zeta-Carotene (rxn16495, EC 1.3.5.5)
- 15-cis-Phytoene + Plastoquinone <=> Plastoquinol + 15,9'-dicis-Phytofluene (rxn16496, EC 1.3.5.5)
- Plastoquinone + 15,9'-dicis-Phytofluene <=> Plastoquinol + 9,15,9'-tricis-zeta-Carotene (rxn16497, EC 1.3.5.5)
Consumed in:
- Plastoquinol + 2 Plastocyanin(Cu2+) <=> 2 H+ + Plastoquinone + 2 Plastocyanin(Cu+) (rxn34200)
- 2 Oxidized plastocyanin + Plastoquinol <=> 2 H+ + Plastoquinone + 2 Reduced plastocyanin (rxn39426)